Tricarboxylic acid cycle in Vibrio vulnificus (strain CMCP6)

Class: Carbohydrate metabolism

Sub-pathway: succinate from succinyl-CoA (ligase route)
Step 1 of 1: Succinate--CoA ligase [ADP-forming] subunit beta, gene sucC (VV1_0155), UniProt Q8DFQ1, EC 6.2.1.5
  succinyl-CoA + ADP + phosphate => succinate + ATP + CoA [RHEA:17661]
  succinyl-CoA + GDP + phosphate => GTP + succinate + CoA [RHEA:22120]
  Cofactors: Mg(2+)
  Evidence for the pathway: by sequence model
